MNXR94799: 2hh24dd hydratase

Reaction: 2-Hydroxyhepta-2-4-dienedioate (MNXM146251) + H2O (WATER) = 4-Hydroxy-2-ketopimelate (MNXM730268)
Not balanced or not checked.

The same reaction in each source database:
- BiGG 2HH24DDH (2hh24dd hydratase): 4-Hydroxy-2-ketopimelate = H2O H2O + 2-Hydroxyhepta-2-4-dienedioate
